Organism: Drosophila melanogaster

Components:
mip120 (Protein lin-54 homolog, UniProt A1Z9E2)
Myb (Myb protein, UniProt P04197)
Caf1-55 (Chromatin assembly factor 1 p55 subunit, UniProt Q24572)
mip40 (UniProt Q7K159)
lin-52 (UniProt Q9W482)
mip130 (UniProt Q9W542)

Evidence: biological system reconstruction evidence based on inference from background scientific knowledge used in manual assertion (ECO:0005547)
References: PMID 23842645, PMID 32295830, PMID 17978103, PMID 28522430

Complex: Myb-MuvB transcriptional activation complex
Complex Portal accession: CPX-2378
Also called: MMB complex

Transcriptional activation complex which forms in the S phase and transactivates cell-cycle genes related to the S/G2/M phase. Genes activated by Myb-MuvB contain a cell-cycle homology region (CHR) DNA element in their promoters which is bound by mip120.

Gene Ontology: DNA-binding transcription activator activity, RNA polymerase II-specific (GO:0001228); nucleus (GO:0005634); positive regulation of transcription by RNA polymerase II (GO:0045944); RNA polymerase II transcription regulator complex (GO:0090575); sequence-specific double-stranded DNA binding (GO:1990837)